Candidate Homo sapiens genes, from OCR of the figure and alias matching: NTS, C3, PTEN, CDK4, SP1, SOX10, MBP

Caption: LOV inhibits HMG-CoA reductase of the mevalonate-pathway resulting in the depletion of cholesterol and isoprenoids i.e., farnesyl-pp and geranylgeranyl-pp responsible for an inhibition of Ras and RhoA signaling, respectively. RhoA mediated inhibition of ROCK signaling induces p38MAPK activation, which in turn induces COX-2 mediated production of PPAR-γ activators i.e., 15d-PGJ2 via increased release of arachidonic acid (AA) from phospholipids (PP) metabolism by cPLA2. Subsequently, activated PPAR-γ induces PTEN which in turn inhibits PI3K-Akt signaling thus inhibits OPC proliferation via induction of the expression of cell cycle inhibitory proteins i.e., p21Cip1 and p27Kip1. These events subsequently induce the expression of myelin proteins leading to the differentiation of OPCs. Box depicts the mevalonate pathway, NT as neurotrophic factor, PKC as protein kinase C, SOX10 and sp1 as transcription factors. Pharmacological and biological agents used in the study are bolded (please see text for details).
Paper: Activation of PPAR-γ and PTEN Cascade Participates in Lovastatin-mediated Accelerated Differentiation of Oligodendrocyte Progenitor Cells. Ajaib S Paintlia, et al. Glia. ;58(14):1669-1685. PMC2939308, F1
Pathway figure: Activation of PPARG and PTEN Cascade Participates in Lovastatin-mediated Accelerated Differentiation of Oligodendrocyte Progenitor Cells
